Defective neurotransmitter clearance by SLC6A3 causes Parkinsonism-dystonia infantile (PKDYS)

Organism: Homo sapiens
Source: Reactome R-HSA-5619081

Part of: SLC transporter disorders

The human gene SLC6A3 encodes the sodium-dependent dopamine transporter DAT which mediates the Na-dependent re-uptake of dopamine (DA) from the synaptic cleft back into cells, thereby terminating the action of DA (Broer & Gether 2012, Schweikhard & Ziegler 2012). Defects in SLC6A3 can cause Parkinsonism-dystonia infantile (PKDYS; MIM:613135), a neurodegenerative disorder characterised by infantile onset of parkinsonism and dystonia (Kurian et al. 2011).
References, PMID: 21777827, 22519513, 23177982

Steps:

Reaction 1: Defective SLC6A3 does not cotransport DA, Na+ from extracellular region to cytosol
The human gene SLC6A3 encodes the sodium-dependent dopamine transporter DAT which mediates the Na-dependent re-uptake of dopamine (DA) from the synaptic cleft back into cells, thereby terminating the action of DA. Defects in SLC6A3 can cause Parkinsonism-dystonia infantile (PKDYS; MIM:613135), a neurodegenerative disorder characterised by infantile onset of parkinsonism and dystonia. Mutations that can cause PKDYS include L368Q, P395L, L224P and R521W (Kurian et al. 2009, Kurian et al. 2011).
Failed reaction: it does not take place, and no products form. Normal inputs: Na+ + DA
Compartment: extracellular region
Defective catalyst: SLC6A3 mutants [plasma membrane], lacking its normal monoamine transmembrane transporter activity
Where:
  DA = dopaminium(1+)
  SLC6A3 mutants = any of SLC6A3 L224P, SLC6A3 L368Q, SLC6A3 P395L, SLC6A3 R521W
References, PMID: 21112253, 19478460

Participating genes (1): SLC6A3